Type: synthetic organic

Targets:
- cathepsin K [CTSK] (inhibitor, inhibition; pIC50 9.7; human; PMID 18226527)
- cathepsin S [CTSS] (inhibitor, inhibition; pIC50 7.2; human; PMID 18226527)
- cathepsin Z [CTSZ] (inhibitor, inhibition; pIC50 8.0; human; PMID 18226527)

Ligand: odanacatib